A biochemical reaction

[Equation]
Protein lysine + 2-Oxoglutarate + Oxygen <=> [Protein]-(3S)-3-hydroxy-L-lysine + Succinate + CO2

[Compounds]
  Oxygen (C00007, O2)
  CO2 (C00011, CO2)
  2-Oxoglutarate (C00026, C5H6O5)
  Succinate (C00042, C4H6O4)
  Protein lysine (C02188, C7H13N3O2R2)
  [Protein]-(3S)-3-hydroxy-L-lysine (C22076, C7H13N3O3R2)

[Substrate-product pairs]
  Protein lysine / [Protein]-(3S)-3-hydroxy-L-lysine (RC00773)

The reaction described above: [protein]-L-lysine,2-oxoglutarate:oxygen oxidoreductase (3S-hydroxylating)
KEGG reaction R12315

[Enzymes]
  peptidyl-lysine (3S)-dioxygenase (EC 1.14.11.63)

[Cross-references]
  RHEA: 57155
